Organism: Homo sapiens

Regulation collected from pathway and interaction resources:
- E2F4 (Transcription factor E2F4) regulates transcription of [this gene product] [HTRIdb; PMID 17531812]

Intercellular roles and location: cell surface, extracellular, plasma membrane, plasma membrane transmembrane, receptor, transmembrane

Target: OR2T10
Identifier: Q8NGZ9
Protein name: Olfactory receptor 2T10